Reaction: NAD+ + Hexanoyl-[acp] <-> NADH + H+ + trans-Hex-2-enoyl-[acp] (SABIO-RK)

Spinacia oleracea: enoyl-[acyl-carrier-protein] reductase (NADH) (EC 1.3.1.9). Source: Purification and characterizations of beta-Ketoacyl-[acyl-carrier-protein] reductase, beta-hydroxyacyl-[acyl-carrier-protein] dehydrase, and enoyl-[acyl-carrier-protein] reductase from Spinacia oleracea leaves (PMID 6756317).
  - H+ + trans-Hex-2-enoyl-[acp] + NADH => Hexanoyl-[acp] + NAD+; tissue leaf; 25 °C; concentration(trans-Hex-2-enoyl-[acp]) 0 to 1.7e-05 M, Vmax 0.001317 mol s^-1 g^-1, concentration(unknown compound) 0.00025 mg/ml, Km(trans-Hex-2-enoyl-[acp]) 1.3e-06 M, concentration(NADH) 0.0002 M